Curated chemical-gene interactions, Comparative Toxicogenomics Database (part 8 of 8)
Organism: Homo sapiens

- the compound affects negative regulation of I-kappaB kinase/NF-kappaB signaling, in MCF-7 Cells (PMID 23452621)
- the compound inhibits the reaction [bisphenol A results in increased negative regulation of insulin receptor signaling pathway], in Hepatocytes, Cell Line (PMID 29793316)
- the compound results in increased negative regulation of mitochondrial membrane potential, in Skin, Melanocytes, Cell Line, Tumor (PMID 34994998)
- the compound results in increased negative regulation of mitochondrial membrane potential, in Thyroid Gland, Cell Line, Tumor (PMID 37634662)
- [[the compound results in increased succinate dehydrogenase activity] which results in increased positive regulation of reactive oxygen species biosynthetic process] which results in increased negative regulation of mitochondrial membrane potential, in Thyroid Gland, Cell Line, Tumor (PMID 37634662)
- [[[the compound results in increased succinate dehydrogenase activity] which results in increased positive regulation of reactive oxygen species biosynthetic process] which results in increased negative regulation of mitochondrial membrane potential] which results in increased positive regulation of mitophagy, in Thyroid Gland, Cell Line, Tumor (PMID 37634662)
- the compound analog results in increased negative regulation of mitotic cell cycle, in Ovary, Cell Line, Tumor (PMID 25866362)
- the compound analog results in increased negative regulation of mitotic cell cycle, in Hep G2 Cells (PMID 26409325)
- the compound results in increased negative regulation of mitotic cell cycle, in Human Umbilical Vein Endothelial Cells (PMID 25230992)
- the compound results in increased negative regulation of mitotic cell cycle, in Thyroid Gland, Cell Line, Tumor (PMID 30935902)
- the compound results in increased negative regulation of mitotic cell cycle, in Skin, Melanocytes, Cell Line, Tumor (PMID 34994998)
- [piperine co-treated with the compound] results in increased negative regulation of mitotic cell cycle, in Thyroid Gland, Cell Line, Tumor (PMID 30935902)
- [Vitamin E co-treated with the compound] results in increased negative regulation of mitotic cell cycle, in Thyroid Gland, Cell Line, Tumor (PMID 30935902)
- the compound affects negative regulation of NF-kappaB transcription factor activity, in MCF-7 Cells (PMID 23452621)
- the compound results in increased negative regulation of protein kinase B signaling, in Neuroglia, Cell Line, Tumor (PMID 29723631)
- the compound inhibits the reaction [Acetaminophen results in increased negative regulation of protein localization to nucleus], in Kidney Tubules, Proximal, Epithelial Cells, Cell Line, Transformed (PMID 35243748)
- the compound inhibits the reaction [[Acetaminophen results in increased negative regulation of protein localization to nucleus] which affects the localization of NFE2L2 protein], in Kidney Tubules, Proximal, Epithelial Cells, Cell Line, Transformed (PMID 35243748)
- the compound results in increased negative regulation of wound healing, in A549 Cells (PMID 36640941)
- the compound inhibits the reaction [quinocetone results in increased nitric oxide biosynthetic process], in Hepatocytes, Cell Line, Transformed (PMID 27375190)
- the compound results in increased p38MAPK cascade, in Retinal Pigment Epithelium, Cells, Cultured (PMID 23555722)
- SB 203580 inhibits the reaction [the compound results in increased p38MAPK cascade], in Retinal Pigment Epithelium, Cells, Cultured (PMID 23555722)
- the compound results in increased positive regulation of anoikis, in Lung, Cell Line, Tumor (PMID 20127174)
- the compound results in increased positive regulation of anoikis, in Bronchi, Epithelial Cells, Cell Line (PMID 20127174)
- the compound results in increased positive regulation of anoikis, in Melanocytes, Cell Line, Tumor (PMID 20127174)
- manganese(III)-tetrakis(4-benzoic acid)porphyrin inhibits the reaction [the compound results in increased positive regulation of anoikis], in Lung, Cell Line, Tumor (PMID 20127174)
- manganese(III)-tetrakis(4-benzoic acid)porphyrin inhibits the reaction [the compound results in increased positive regulation of anoikis], in Bronchi, Epithelial Cells, Cell Line (PMID 20127174)
- manganese(III)-tetrakis(4-benzoic acid)porphyrin inhibits the reaction [the compound results in increased positive regulation of anoikis], in Melanocytes, Cell Line, Tumor (PMID 20127174)
- the compound inhibits the reaction [quinocetone results in increased positive regulation of apoptotic DNA fragmentation], in Hepatocytes (PMID 25996037)
- the compound results in increased positive regulation of apoptotic DNA fragmentation, in Skin, Melanocytes, Cell Line, Tumor (PMID 34994998)
- Arsenic Trioxide promotes the reaction [the compound results in increased positive regulation of apoptotic process], in Myeloid Progenitor Cells, Cell Line, Tumor (PMID 27430728)
- the compound affects positive regulation of apoptotic process, in K562 Cells (PMID 23867916)
- [the compound co-treated with Buthionine Sulfoximine] results in increased positive regulation of apoptotic process, in HL-60 Cells (PMID 24307199)
- [the compound co-treated with Deoxyglucose] results in increased positive regulation of apoptotic process, in Cell Line, Tumor (PMID 23041229)
- [the compound co-treated with lonidamine] results in increased positive regulation of apoptotic process, in Cell Line, Tumor (PMID 23041229)
- the compound inhibits the reaction [Paraquat results in increased positive regulation of apoptotic process], in Neural Stem Cells, Cell Line, Tumor (PMID 27003823)
- the compound promotes the reaction [Arsenic Trioxide results in increased positive regulation of apoptotic process], in Myeloid Progenitor Cells, Cell Line, Tumor (PMID 27430728)
- the compound promotes the reaction [bromopyruvate results in increased positive regulation of apoptotic process], in HL-60 Cells (PMID 24307199)
- the compound results in increased positive regulation of apoptotic process, in Pancreas, Cell Line, Tumor (PMID 25256401)
- the compound results in increased positive regulation of apoptotic process, in Myeloid Progenitor Cells, Cell Line, Tumor (PMID 27430728)
- the compound results in increased positive regulation of apoptotic process, in A549 Cells (PMID 36640941)
- [the compound results in increased positive regulation of miRNA maturation] which results in increased positive regulation of apoptotic process, in Pancreas, Cell Line, Tumor (PMID 25256401)
- the compound inhibits the reaction [Sirolimus results in increased positive regulation of autophagosome assembly], in A549 Cells (PMID 36640941)
- the compound results in increased positive regulation of autophagosome assembly, in Thyroid Gland, Cell Line, Tumor (PMID 37634662)
- [the compound results in increased susceptibility to Iodine-131] which results in increased positive regulation of autophagy, in Thyroid Gland, Cell Line, Tumor (PMID 37634662)
- [the compound analog co-treated with Sirolimus] inhibits the reaction [Oxygen deficiency results in increased positive regulation of blood vessel endothelial cell migration], in Human Umbilical Vein Endothelial Cells (PMID 20554536)
- [the compound analog co-treated with terpestacin] inhibits the reaction [Oxygen deficiency results in increased positive regulation of blood vessel endothelial cell migration], in Human Umbilical Vein Endothelial Cells (PMID 20554536)
- [the compound analog co-treated with Vorinostat] inhibits the reaction [Oxygen deficiency results in increased positive regulation of blood vessel endothelial cell migration], in Human Umbilical Vein Endothelial Cells (PMID 20554536)
- the compound analog inhibits the reaction [VEGFA protein results in increased positive regulation of blood vessel endothelial cell migration], in Human Umbilical Vein Endothelial Cells (PMID 20554536)
- 3-nitropropionic acid inhibits the reaction [the compound results in increased positive regulation of cell death], in Thyroid Gland, Cell Line, Tumor (PMID 37634662)
- [the compound co-treated with Oxygen deficiency] affects positive regulation of cell death, in MCF-7 Cells (PMID 23452621)
- the compound results in increased positive regulation of cell death, in Colon, Cell Line, Tumor (PMID 22830632)
- the compound results in increased positive regulation of cell death, in Duodenum, Cell Line, Tumor (PMID 22830632)
- the compound results in increased positive regulation of cell death, in Thyroid Gland, Cell Line, Tumor (PMID 37634662)
- the compound results in decreased positive regulation of cell migration, in Pancreas, Cell Line, Tumor (PMID 25256401)
- [the compound results in increased positive regulation of miRNA maturation] which results in decreased positive regulation of cell migration, in Pancreas, Cell Line, Tumor (PMID 25256401)
- Arsenic Trioxide promotes the reaction [the compound results in decreased positive regulation of cell population proliferation], in Myeloid Progenitor Cells, Cell Line, Tumor (PMID 27430728)
- the compound inhibits the reaction [Acrylamide affects positive regulation of cell population proliferation], in Hep G2 Cells (PMID 24508477)
- the compound promotes the reaction [Arsenic Trioxide results in decreased positive regulation of cell population proliferation], in Myeloid Progenitor Cells, Cell Line, Tumor (PMID 27430728)
- the compound results in decreased positive regulation of cell population proliferation, in Pancreas, Cell Line, Tumor (PMID 25256401)
- the compound results in decreased positive regulation of cell population proliferation, in Myeloid Progenitor Cells, Cell Line, Tumor (PMID 27430728)
- [the compound results in increased positive regulation of miRNA maturation] which results in decreased positive regulation of cell population proliferation, in Pancreas, Cell Line, Tumor (PMID 25256401)
- the compound results in increased positive regulation of cholesterol efflux, in THP-1 Cells (PMID 33952798)
- MIR125A mRNA inhibits the reaction [the compound results in increased positive regulation of cholesterol efflux], in THP-1 Cells (PMID 33952798)
- SIRT6 protein promotes the reaction [the compound results in increased positive regulation of cholesterol efflux], in THP-1 Cells (PMID 33952798)
- the compound inhibits the reaction [malondialdehyde-low density lipoprotein, human results in increased positive regulation of cholesterol storage], in THP-1 Cells (PMID 33952798)
- MIR125A mRNA inhibits the reaction [the compound inhibits the reaction [malondialdehyde-low density lipoprotein, human results in increased positive regulation of cholesterol storage]], in THP-1 Cells (PMID 33952798)
- SIRT6 protein promotes the reaction [the compound inhibits the reaction [malondialdehyde-low density lipoprotein, human results in increased positive regulation of cholesterol storage]], in THP-1 Cells (PMID 33952798)
- the compound inhibits the reaction [Particulate Matter results in increased positive regulation of endothelial cell activation], in Human Umbilical Vein Endothelial Cells (PMID 29244817)
- the compound inhibits the reaction [titanium dioxide results in increased positive regulation of endothelial cell activation], in Human Umbilical Vein Endothelial Cells (PMID 29244817)
- the compound analog results in decreased positive regulation of endothelial cell proliferation, in Human Umbilical Vein Endothelial Cells (PMID 20554536)
- the compound inhibits the reaction [Tetradecanoylphorbol Acetate results in increased positive regulation of epithelial to mesenchymal transition], in MCF-7 Cells (PMID 25656647)
- [the compound binds to 4-bis(2-chloroethyl)aminobenzaldehyde] inhibits the reaction [TNF protein results in increased positive regulation of ERK1 and ERK2 cascade], in Mammary Glands, Human, Cell Line, Tumor (PMID 33617879)
- [the compound binds to 4-bis(2-chloroethyl)aminobenzaldehyde] inhibits the reaction [[TNF protein results in increased positive regulation of ERK1 and ERK2 cascade] which results in increased positive regulation of protein import into nucleus], in Mammary Glands, Human, Cell Line, Tumor (PMID 33617879)
- the compound inhibits the reaction [Particulate Matter results in increased positive regulation of heterotypic cell-cell adhesion], in Human Umbilical Vein Endothelial Cells, U937 Cells (PMID 29244817)
- the compound inhibits the reaction [titanium dioxide results in increased positive regulation of heterotypic cell-cell adhesion], in Human Umbilical Vein Endothelial Cells, U937 Cells (PMID 29244817)
- Acetylcysteine inhibits the reaction [[the compound results in increased positive regulation of hydrogen peroxide biosynthetic process] which results in increased secretion of Hydrogen Peroxide], in Monocytes, Cell Line (PMID 18357586)
- [the compound results in increased positive regulation of hydrogen peroxide biosynthetic process] which results in increased secretion of Hydrogen Peroxide, in Monocytes, Cell Line (PMID 18357586)
- the compound inhibits the reaction [bisphenol A results in increased positive regulation of I-kappaB kinase/NF-kappaB signaling], in Hepatocytes, Cell Line (PMID 29793316)
- the compound inhibits the reaction [Oxygen deficiency affects positive regulation of I-kappaB phosphorylation], in MCF-7 Cells (PMID 23452621)
- the compound inhibits the reaction [malondialdehyde-low density lipoprotein, human results in increased positive regulation of macrophage derived foam cell differentiation], in THP-1 Cells (PMID 33952798)
- the compound results in increased positive regulation of miRNA maturation, in Pancreas, Cell Line, Tumor (PMID 25256401)
- [the compound results in increased positive regulation of miRNA maturation] which results in decreased expression of BCL2 protein, in Pancreas, Cell Line, Tumor (PMID 25256401)
- [the compound results in increased positive regulation of miRNA maturation] which results in decreased expression of KMT5A mRNA, in Pancreas, Cell Line, Tumor (PMID 25256401)
- [the compound results in increased positive regulation of miRNA maturation] which results in decreased expression of KMT5A protein, in Pancreas, Cell Line, Tumor (PMID 25256401)
- [the compound results in increased positive regulation of miRNA maturation] which results in increased expression of TP53 protein, in Pancreas, Cell Line, Tumor (PMID 25256401)
- the compound inhibits the reaction [Paraquat results in decreased positive regulation of mitochondrial membrane potential], in Neural Stem Cells, Cell Line, Tumor (PMID 27003823)
- the compound results in decreased positive regulation of mitochondrial membrane potential, in Neuroglia, Cell Line, Tumor (PMID 29723631)
- 3-methyladenine inhibits the reaction [the compound results in increased positive regulation of mitophagy], in Thyroid Gland, Cell Line, Tumor (PMID 37634662)
- the compound results in increased positive regulation of mitophagy, in Thyroid Gland, Cell Line, Tumor (PMID 37634662)
- the compound promotes the reaction [bromopyruvate results in increased positive regulation of necrotic cell death], in HL-60 Cells (PMID 24307199)
- the compound inhibits the reaction [Tetradecanoylphorbol Acetate results in increased positive regulation of NF-kappaB transcription factor activity], in HL-60 Cells (PMID 12086399)
- the compound inhibits the reaction [Oxygen deficiency affects positive regulation of NIK/NF-kappaB signaling], in MCF-7 Cells (PMID 23452621)
- the compound results in increased positive regulation of oxidative stress-induced intrinsic apoptotic signaling pathway, in Skin, Melanocytes, Cell Line, Tumor (PMID 34994998)
- the compound inhibits the reaction [bisphenol A results in increased positive regulation of p38MAPK cascade], in Hepatocytes, Cell Line (PMID 29793316)
- the compound results in increased positive regulation of programmed cell death, in Neuroglia, Cell Line, Tumor (PMID 29723631)
- Cycloheximide inhibits the reaction [the compound results in increased positive regulation of programmed cell death], in Neuroglia, Cell Line, Tumor (PMID 29723631)
- the compound inhibits the reaction [Plant Extracts results in increased positive regulation of prostaglandin biosynthetic process], in Gingiva, Keratinocytes, Cells, Cultured (PMID 25051199)
- the compound inhibits the reaction [Hypochlorous Acid results in increased positive regulation of protein oxidation], in Erythrocytes (PMID 36924976)
- 3-nitropropionic acid inhibits the reaction [the compound results in increased positive regulation of reactive oxygen species biosynthetic process], in Thyroid Gland, Cell Line, Tumor (PMID 37634662)
- the compound inhibits the reaction [quinocetone results in increased positive regulation of reactive oxygen species biosynthetic process], in Hepatocytes (PMID 25996037)
- the compound results in increased positive regulation of reactive oxygen species biosynthetic process, in Lung, Cell Line, Tumor (PMID 20127174)
- the compound results in increased positive regulation of reactive oxygen species biosynthetic process, in Thyroid Gland, Cell Line, Tumor (PMID 37634662)
- [the compound results in increased succinate dehydrogenase activity] which results in increased positive regulation of reactive oxygen species biosynthetic process, in Thyroid Gland, Cell Line, Tumor (PMID 37634662)
- manganese(III)-tetrakis(4-benzoic acid)porphyrin inhibits the reaction [the compound results in increased positive regulation of reactive oxygen species biosynthetic process], in Lung, Cell Line, Tumor (PMID 20127174)
- the compound inhibits the reaction [Benzo(a)pyrene results in increased positive regulation of reactive oxygen species metabolic process], in Lung, Epithelial Cells, Cell Line (PMID 24664296)
- the compound inhibits the reaction [malondialdehyde-low density lipoprotein, human results in increased positive regulation of sequestering of triglyceride], in THP-1 Cells (PMID 33952798)
- MIR125A mRNA inhibits the reaction [the compound inhibits the reaction [malondialdehyde-low density lipoprotein, human results in increased positive regulation of sequestering of triglyceride]], in THP-1 Cells (PMID 33952798)
- SIRT6 protein promotes the reaction [the compound inhibits the reaction [malondialdehyde-low density lipoprotein, human results in increased positive regulation of sequestering of triglyceride]], in THP-1 Cells (PMID 33952798)
- the compound inhibits the reaction [[Tetradecanoylphorbol Acetate results in increased positive regulation of superoxide anion generation] which results in increased abundance of Superoxides], in HL-60 Cells (PMID 10517978)
- the compound analog results in increased positive regulation of transcription by RNA polymerase II, in Hep G2 Cells (PMID 26991801)
- the compound results in increased positive regulation of transcription by RNA polymerase II, in Hep G2 Cells (PMID 26991801)
- the compound results in increased positive regulation of transcription from RNA polymerase II promoter in response to oxidative stress, in Hep G2 Cells (PMID 26473469)
- the compound results in increased positive regulation of transcription from RNA polymerase II promoter in response to oxidative stress, in Osteoblasts, Cell Line, Tumor (PMID 26022396)
- the compound inhibits the reaction [Tunicamycin results in increased positive regulation of wound healing], in A549 Cells (PMID 36640941)
- [the compound binds to 4-bis(2-chloroethyl)aminobenzaldehyde] which results in decreased protein autophosphorylation, in Cell-Free System (PMID 33617879)
- [[the compound binds to 4-bis(2-chloroethyl)aminobenzaldehyde] which results in decreased protein autophosphorylation] which results in decreased phosphorylation of HCK protein, in Cell-Free System (PMID 33617879)
- [[the compound binds to 4-bis(2-chloroethyl)aminobenzaldehyde] which results in decreased protein autophosphorylation] which results in decreased phosphorylation of SRC protein, in Cell-Free System (PMID 33617879)
- the compound promotes the reaction [[VDAC1 protein binds to VDAC1 protein] which results in increased protein homooligomerization], in Hep G2 Cells (PMID 28343033)
- the compound affects protein kinase B signaling, in Retinal Pigment Epithelium, Cells, Cultured (PMID 23555722)
- the compound results in decreased protein ubiquitination, in Prostate, Cell Line, Tumor (PMID 38229314)
- the compound affects reactive oxygen species biosynthetic process, in Bronchi, Epithelial Cells, Cell Line, Transformed (PMID 25649257)
- the compound inhibits the reaction [nickel monoxide analog results in increased reactive oxygen species biosynthetic process], in Lung, Epithelial Cells, Cell Line (PMID 22273695)
- the compound inhibits the reaction [Paraquat results in increased reactive oxygen species biosynthetic process], in Neurons, Cell Line, Tumor (PMID 27793699)
- the compound inhibits the reaction [Particulate Matter results in increased reactive oxygen species biosynthetic process], in Lung, Epithelial Cells, Cell Line (PMID 22273695)
- the compound inhibits the reaction [Particulate Matter results in increased reactive oxygen species biosynthetic process], in MCF-7 Cells (PMID 22273695)
- the compound inhibits the reaction [quinocetone results in increased reactive oxygen species biosynthetic process], in Hepatocytes, Cell Line, Transformed (PMID 27375190)
- the compound results in increased reactive oxygen species biosynthetic process, in Hep G2 Cells (PMID 27041069)
- the compound results in increased reactive oxygen species biosynthetic process, in Keratinocytes, Cell Line, Transformed (PMID 27041069)
- the compound inhibits the reaction [nickel monoxide analog results in increased reactive oxygen species metabolic process], in MCF-7 Cells (PMID 22273695)
- the compound inhibits the reaction [[sodium arsenite affects reactive oxygen species metabolic process] which results in increased abundance of Reactive Oxygen Species], in Bronchi, Epithelial Cells, Cell Line, Transformed (PMID 34758851)
- the compound inhibits the reaction [[tert-Butylhydroperoxide affects reactive oxygen species metabolic process] which results in increased abundance of Reactive Oxygen Species], in Endothelial Cells, Cell Line, Transformed (PMID 38272317)
- NFE2L2 protein affects the reaction [the compound inhibits the reaction [[sodium arsenite affects reactive oxygen species metabolic process] which results in increased abundance of Reactive Oxygen Species]], in Bronchi, Epithelial Cells, Cell Line, Transformed (PMID 34758851)
- the compound affects regulation of autophagosome maturation, in Thyroid Gland, Cell Line, Tumor (PMID 34634291)
- the compound inhibits the reaction [Benzo(a)pyrene results in increased regulation of cell cycle], in Lung, Epithelial Cells, Cell Line (PMID 24664296)
- the compound results in increased regulation of mitochondrial membrane permeability, in Retinal Pigment Epithelium, Cells, Cultured (PMID 23555722)
- bicalutamide promotes the reaction [[Quercetin co-treated with the compound] affects regulation of mitochondrial membrane potential], in Pancreas, Cell Line, Tumor (PMID 27132804)
- the compound inhibits the reaction [quinocetone affects regulation of mitochondrial membrane potential], in Hepatocytes, Cell Line, Transformed (PMID 27375190)
- Dihydrotestosterone inhibits the reaction [[Quercetin co-treated with the compound] affects regulation of mitochondrial membrane potential], in Pancreas, Cell Line, Tumor (PMID 27132804)
- [Quercetin co-treated with the compound] affects regulation of mitochondrial membrane potential, in Pancreas, Cell Line, Tumor (PMID 27132804)
- the compound inhibits the reaction [Furazolidone results in increased regulation of response to endoplasmic reticulum stress], in Hepatocytes (PMID 27996348)
- the compound results in increased response to antineoplastic agent, in Myeloid Progenitor Cells, Cell Line, Tumor (PMID 27430728)
- [the compound results in increased response to antineoplastic agent] which affects the susceptibility to Arsenic Trioxide, in Myeloid Progenitor Cells, Cell Line, Tumor (PMID 27430728)
- the compound results in decreased response to oxidative stress, in Epidermis, Cell Line, Tumor (PMID 15095415)
- the compound results in increased response to oxidative stress, in HL-60 Cells (PMID 15465643)
- the compound results in increased succinate dehydrogenase activity, in Thyroid Gland, Cell Line, Tumor (PMID 37634662)
- the compound inhibits the reaction [Tetradecanoylphorbol Acetate results in increased superoxide anion generation], in HL-60 Cells (PMID 12628514)
- the compound analog inhibits the reaction [[Sodium Cholate co-treated with Deoxycholic Acid co-treated with Glycocholic Acid co-treated with Taurocholic Acid] results in decreased superoxide dismutase activity], in Esophagus, Cell Line (PMID 22316666)
- the compound inhibits the reaction [Cisplatin results in decreased superoxide dismutase activity], in HEK293 Cells (PMID 24113306)
- the compound inhibits the reaction [Formaldehyde results in decreased superoxide dismutase activity], in A549 Cells (PMID 23059809)
- the compound inhibits the reaction [quinocetone results in decreased superoxide dismutase activity], in Hepatocytes, Cell Line, Transformed (PMID 27375190)
- the compound inhibits the reaction [tert-Butylhydroperoxide results in decreased superoxide dismutase activity], in Endothelial Cells, Cell Line, Transformed (PMID 38272317)
- the compound inhibits the reaction [Vehicle Emissions promotes the reaction [Cisplatin results in decreased superoxide dismutase activity]], in HEK293 Cells (PMID 24113306)
- the compound inhibits the reaction [Vehicle Emissions results in decreased superoxide dismutase activity], in HEK293 Cells (PMID 24113306)
- the compound results in decreased viral entry into host cell, in A549 Cells (PMID 34138966)
- the compound results in decreased wound healing, spreading of cells, in Esophagus, Cell Line, Tumor (PMID 37471645)
- MIR532 affects the reaction [the compound results in decreased wound healing, spreading of cells], in Esophagus, Cell Line, Tumor (PMID 37471645)
- NRIP1 mRNA alternative form inhibits the reaction [the compound results in decreased wound healing, spreading of cells], in Esophagus, Cell Line, Tumor (PMID 37471645)

Compound: Curcumin (MeSH D003474)
